MNXR120250: 3-oxoacyl-[acyl-carrier-protein] reductase

Reaction: a (3R,11Z)-3-hydroxy-icos-11-enoyl-[acp] (MNXM147902) + NADP(+) (MNXM5) = an (11Z)-3-oxo-icos-11-enoyl-[acp] (MNXM148050) + H(+) (MNXM1) + NADPH (MNXM738702)
Mass and charge balanced.
Compounds:
- a (3R,11Z)-3-hydroxy-icos-11-enoyl-[acp] (MNXM147902; metacycM:3R-11Z-3-hydroxy-icos-11-enoyl-ACPs), C34H61N3O10PS*2, charge -1, SMILES [*]N[C@@H](COP(=O)([O-])OCC(C)(C)[C@@H](O)C(=O)NCCC(=O)NCCSC(=O)C[C@H](O)CCCCCCC/C=C\CCCCCCCC)C([*])=O
- NADP(+) (MNXM5; chebi:58349), C21H25N7O17P3, charge -3, SMILES NC(=O)C1=CC=C[N+]([C@@H]2O[C@H](COP(=O)([O-])OP(=O)([O-])OC[C@H]3O[C@@H](N4C=NC5=C4N=CN=C5N)[C@H](OP(=O)([O-])[O-])[C@@H]3O)[C@@H](O)[C@H]2O)=C1
- an (11Z)-3-oxo-icos-11-enoyl-[acp] (MNXM148050; metacycM:11Z-3-oxo-icos-11-enoyl-ACPs), C34H59N3O10PS*2, charge -1, SMILES [*]N[C@@H](COP(=O)([O-])OCC(C)(C)[C@@H](O)C(=O)NCCC(=O)NCCSC(=O)CC(=O)CCCCCCC/C=C\CCCCCCCC)C([*])=O
- H(+) (MNXM1; mnx:PROTON), H, charge 1, SMILES [H+]
- NADPH (MNXM738702; chebi:57783), C21H26N7O17P3, charge -4, SMILES NC(=O)C1=CN([C@@H]2O[C@H](COP(=O)([O-])OP(=O)([O-])OC[C@H]3O[C@@H](N4C=NC5=C4N=CN=C5N)[C@H](OP(=O)([O-])[O-])[C@@H]3O)[C@@H](O)[C@H]2O)C=CC1
EC numbers: 1.1.1.100 (3-oxoacyl-[acyl-carrier-protein] reductase)

The same reaction in each source database:
- MetaCyc RXN-16630: a (3R,11Z)-3-hydroxy-icos-11-enoyl-[acp] + NADP+ <= an (11Z)-3-oxo-icos-11-enoyl-[acp] + NADPH + H+
- ModelSEED rxn45206: NADP + 3R-11Z-3-hydroxy-icos-11-enoyl-ACPs = NADPH + 11Z-3-oxo-icos-11-enoyl-ACPs
